Pathway: peptidoglycan biosynthesis
Organism: Porphyromonas gingivalis (strain ATCC 33277 / DSM 20709 / CIP 103683 / JCM 12257 / NCTC 11834 / 2561)

Class: Cell wall biogenesis

Member: D-alanine--D-alanine ligase, gene ddl (PGN_0760), UniProt B2RIT4, EC 6.3.2.4
  2 D-alanine + ATP = D-alanyl-D-alanine + ADP + phosphate + H(+) [RHEA:11224]
  Cofactors: Mg(2+), Mn(2+)
  Location: Cytoplasm
  Function: Cell wall formation.
  Evidence for the pathway: by sequence model
Member: Phospho-N-acetylmuramoyl-pentapeptide-transferase, gene mraY (PGN_0624), UniProt B2RIE8, EC 2.7.8.13
  UDP-N-acetyl-alpha-D-muramoyl-L-alanyl-gamma-D-glutamyl-meso-2,6-diaminopimeloyl-D-alanyl-D-alanine + di-trans,octa-cis-undecaprenyl phosphate = di-trans,octa-cis-undecaprenyl diphospho-N-acetyl-alpha-D-muramoyl-L-alanyl-D-glutamyl-meso-2,6-diaminopimeloyl-D-alanyl-D-alanine + UMP [RHEA:28386]
  Cofactors: Mg(2+)
  Location: Cell inner membrane; Multi-pass membrane protein
  Function: Catalyzes the initial step of the lipid cycle reactions in the biosynthesis of the cell wall peptidoglycan: transfers peptidoglycan precursor phospho-MurNAc-pentapeptide from UDP-MurNAc-pentapeptide onto the lipid carrier undecaprenyl phosphate, yielding undecaprenyl-pyrophosphoryl-MurNAc-pentapeptide, known as lipid I.
  Evidence for the pathway: by sequence model
Member: UDP-N-acetylenolpyruvoylglucosamine reductase, gene murB (PGN_1130), UniProt B2RJV4, EC 1.3.1.98
  UDP-N-acetyl-alpha-D-muramate + NADP(+) = UDP-N-acetyl-3-O-(1-carboxyvinyl)-alpha-D-glucosamine + NADPH + H(+) [RHEA:12248]
  Cofactors: FAD
  Location: Cytoplasm
  Function: Cell wall formation.
  Evidence for the pathway: by sequence model
Member: UDP-N-acetylmuramate--L-alanine ligase, gene murC (PGN_0628), UniProt B2RIF2, EC 6.3.2.8
  UDP-N-acetyl-alpha-D-muramate + L-alanine + ATP = UDP-N-acetyl-alpha-D-muramoyl-L-alanine + ADP + phosphate + H(+) [RHEA:23372]
  Location: Cytoplasm
  Function: Cell wall formation.
  Evidence for the pathway: by sequence model
Member: UDP-N-acetylmuramoylalanine--D-glutamate ligase, gene murD (PGN_0625), UniProt B2RIE9, EC 6.3.2.9
  UDP-N-acetyl-alpha-D-muramoyl-L-alanine + D-glutamate + ATP = UDP-N-acetyl-alpha-D-muramoyl-L-alanyl-D-glutamate + ADP + phosphate + H(+) [RHEA:16429]
  Location: Cytoplasm
  Function: Cell wall formation. Catalyzes the addition of glutamate to the nucleotide precursor UDP-N-acetylmuramoyl-L-alanine (UMA).
  Evidence for the pathway: by sequence model
Member: UDP-N-acetylglucosamine--N-acetylmuramyl-(pentapeptide) pyrophosphoryl-undecaprenol N-acetylglucosamine transferase, gene murG (PGN_0627), UniProt B2RIF1, EC 2.4.1.227
  di-trans,octa-cis-undecaprenyl diphospho-N-acetyl-alpha-D-muramoyl-L-alanyl-D-glutamyl-meso-2,6-diaminopimeloyl-D-alanyl-D-alanine + UDP-N-acetyl-alpha-D-glucosamine = di-trans,octa-cis-undecaprenyl diphospho-[N-acetyl-alpha-D-glucosaminyl-(1->4)]-N-acetyl-alpha-D-muramoyl-L-alanyl-D-glutamyl-meso-2,6-diaminopimeloyl-D-alanyl-D-alanine + UDP + H(+) [RHEA:31227]
  Location: Cell inner membrane; Peripheral membrane protein; Cytoplasmic side
  Evidence for the pathway: by sequence model
